Candidate Homo sapiens genes, from OCR of the figure and alias matching: MYC, ATF2, ELK1
Candidate Mus musculus genes, from OCR of the figure and alias matching: ras, Myc, Atf2, Elk1

Caption: Alternative signaling pathways that involve Ras/Raf/NF-κB as key players in reactivation of different viruses are depicted. The Raf/MEK/ERK pathway of signaling interacts with other signal transduction pathways, leading to the activation of a variety of transcription factors that are critical for the transcription of specific cellular genes and in inducing viral reactivation. Signaling molecules that are boxed in blue are critical upstream components in the divergent MAPK and NF-κB signaling pathways. These molecules can be activated by one or more of the ligands listed above.
Paper: Virus reactivation: a panoramic view in human infections. Christopher M Traylen, et al. Future Virol. ;6(4):451-463. PMC3142679, F1
Pathway figure: Virus reactivation: a panoramic view in human infections
